SFT2D1 (SFT2 domain containing 1)
Signalling relations curated in SPIKE. Organism: Homo sapiens.

Interacts with: SIAH1 (IP) [PMID 16713569]